Category: Seizures, Focal
Organism: Homo sapiens
Source: DisGeNet, disease

Members (99):
ABAT, ABCC2, ACAT1, ACHE, ADORA2A, ADRA1B, AGT, ALAD, ALPL, APEX1, APOE, ATP7A, BCHE, BDNF, CAT, CCK, CDKL5, CHAT, CHRM1, CHRNA3, CHRNA4, CHRNA5, CHRNA7, CHRNB4, CLU, CNNM2, CNR1, CRH, CYP11A1, DRD1, DRD2, DRD3, FAAH, FGF2, FOS, FOXG1, GABRA5, GAD2, GAMT, GHRL, GNB3, GRIK1, HCN1, HTR1A, HTR1B, IDH2, IFNB1, IL1B, IL6, IMPA1
INS, KCNA2, KCNJ11, KCNQ2, LEP, LETM1, MECP2, MIB1, MPDZ, MT3, NGF, NGFR, NOS1, NOS2, NPY, NRP2, OPRK1, OPRM1, OXT, PAM, PDYN, PIGM, PLPPR1, PNKP, POLG, POMC, PRKCD, PTGS2, PVALB, RBFOX1, REST, SIGMAR1, SLC12A5, SLC17A7, SLC1A1, SLC2A1, SLC30A1, SLC6A1, SLC6A2, SLC8A1, SLC8A3, SOD2, SST, SSTR2, SYN2, TCF4, TRH, TSC1, TSC2